MNXR193706: reaction in the MetaNetX namespace

Reaction: PMF (MNXM01) [side 1] + alpha-L-Fuc-(1->2)-beta-D-Gal-(1->3)-alpha-D-GalNAc-(1->3)-alpha-D-GlcNAc-PP-undecaprenol (MNXM1132762) [side 2] = PMF (MNXM01) [side 2] + alpha-L-Fuc-(1->2)-beta-D-Gal-(1->3)-alpha-D-GalNAc-(1->3)-alpha-D-GlcNAc-PP-undecaprenol (MNXM1132762) [side 1]
Mass and charge balanced. Transport between compartments.
Compounds:
- PMF (MNXM01; mnx:PMF), H, charge 1, SMILES [H+]
- alpha-L-Fuc-(1->2)-beta-D-Gal-(1->3)-alpha-D-GalNAc-(1->3)-alpha-D-GlcNAc-PP-undecaprenol (MNXM1132762; metacycM:CPD-24137), C83H136N2O26P2, charge -2, SMILES CC(=O)N[C@H]1[C@@H](O[C@H]2[C@H](O)[C@@H](CO)O[C@H](OP(=O)([O-])OP(=O)([O-])OC/C=C(/C)CC/C=C(/C)CC/C=C(/C)CC/C=C(/C)CC/C=C(/C)CC/C=C(/C)CC/C=C(/C)CC/C=C(/C)CC/C=C(/C)CC/C=C(/C)CCC=C(C)C)[C@@H]2NC(C)=O)O[C@H](CO)[C@H](O)[C@@H]1O[C@@H]1O[C@H](CO)[C@H](O)[C@H](O)[C@H]1O[C@@H]1O[C@@H](C)[C@@H](O)[C@@H](O)[C@@H]1O
EC numbers: 7.5.99.a

The same reaction in each source database:
- MetaCyc RXN-22161: alpha-L-Fuc-(1->2)-beta-D-Gal-(1->3)-alpha-D-GalNAc-(1->3)-alpha-D-GlcNAc-PP-undecaprenol [inside] + H+ [outside] => alpha-L-Fuc-(1->2)-beta-D-Gal-(1->3)-alpha-D-GalNAc-(1->3)-alpha-D-GlcNAc-PP-undecaprenol [outside] + H+ [inside]
